EC 1.3.3.11: pyrroloquinoline-quinone synthase (BRENDA)
Reaction: 6-(2-amino-2-carboxyethyl)-7,8-dioxo-1,2,3,4,7,8-hexahydroquinoline-2,4-dicarboxylate + 3 O2 = 4,5-dioxo-4,5-dihydro-1H-pyrrolo[2,3-f]quinoline-2,7,9-tricarboxylate + 2 H2O2 + 2 H2O
Class: Oxidoreductases > Acting on the CH-CH group of donors > With oxygen as acceptor
Synonyms: PqqC, PqqC/D, pyrroloquinoline quinone synthase C, pyrroloquinoline-quinone synthase, pyrroloquinoline/quinone synthesis protein C, quinoprotein dehydrogenase
MetaCyc pathways: pyrroloquinoline quinone biosynthesis

Toyama, H.; Fukumoto, H.; Saeki, M.; Matsushita, K.; Adachi, O.; Lidstrom, M.E. PqqC/D, which converts a biosynthetic intermediate to pyrroloquinoline quinone (2002), Biochem. Biophys. Res. Commun., 299, 268-272.
Organisms: Methylorubrum extorquens, Methylorubrum extorquens ATCC 14718 / DSM 1338 / JCM 2805 / NCIMB 9133 / AM1
Protein: fusion protein of PqqC with PqqD [Methylorubrum extorquens, Methylorubrum extorquens ATCC 14718 / DSM 1338 / JCM 2805 / NCIMB 9133 / AM1]
Natural substrates and products: 3a-(2-amino-2-carboxyethyl)-4,5-dioxo-4,5,6,7,8,9-hexahydroquinoline-7,9-dicarboxylic acid + O2 -> 4,5-dioxo-1H-pyrrolo[2,3-f]quinoline-2,7,9-tricarboxylate + H2O2 + H2O (synthesis of the pyrroloquinoline quinone (PQQ), that serves as prosthetic group for many bacterial enzymes; product: the product is pyrroloquinoline quinone (PQQ)) [Methylorubrum extorquens, Methylorubrum extorquens ATCC 14718 / DSM 1338 / JCM 2805 / NCIMB 9133 / AM1]
Substrates and products: 3a-(2-amino-2-carboxyethyl)-4,5-dioxo-4,5,6,7,8,9-hexahydroquinoline-7,9-dicarboxylic acid + O2 -> 4,5-dioxo-1H-pyrrolo[2,3-f]quinoline-2,7,9-tricarboxylate + H2O2 + H2O (product: the product is pyrroloquinoline quinone (PQQ)) [Methylorubrum extorquens, Methylorubrum extorquens ATCC 14718 / DSM 1338 / JCM 2805 / NCIMB 9133 / AM1]
Activators (+): no dependence on NADH or NADPH in purified enzyme preparation [Methylorubrum extorquens]
Variants: N60I mutation detected in PqqC deficiency mutant [Methylorubrum extorquens]
Subunits: trimer (3 * 42000, SDS-PAGE) [Methylorubrum extorquens]
Molecular weight: 42000 Da (3 * 42000, SDS-PAGE) [Methylorubrum extorquens]; 113000 Da (gel filtration) [Methylorubrum extorquens]
Cloning: expressed in Escherichia coli DHalpha [Methylorubrum extorquens]
Purification: partial purification of recombinant protein [Methylorubrum extorquens]
Names used: PqqC [Methylorubrum extorquens]

Khairnar, N.P.; Misra, H.S.; Apte, S.K. Pyrroloquinoline-quinone synthesized in Escherichia coli by pyrroloquinoline-quinone synthase of Deinococcus radiodurans plays a role beyond mineral phosphate solubilization (2003), Biochem. Biophys. Res. Commun., 312, 303-308.
Organisms: Deinococcus radiodurans, Deinococcus radiodurans KR1
Protein: extremely radioresitant [Deinococcus radiodurans, Deinococcus radiodurans KR1]
Natural substrates and products: 3a-(2-amino-2-carboxyethyl)-4,5-dioxo-4,5,6,7,8,9-hexahydroquinoline-7,9-dicarboxylic acid + O2 -> 4,5-dioxo-1H-pyrrolo[2,3-f]quinoline-2,7,9-tricarboxylate + H2O2 + H2O (synthesis of the pyrroloquinoline quinone (PQQ), that serves as prosthetic group for many bacterial enzymes, PQQ might also be involved in the protection against reactive oxygen species during growth under stress conditions; product: the product is pyrroloquinoline quinone (PQQ)) [Deinococcus radiodurans, Deinococcus radiodurans KR1]
Substrates and products: 3a-(2-amino-2-carboxyethyl)-4,5-dioxo-4,5,6,7,8,9-hexahydroquinoline-7,9-dicarboxylic acid + O2 -> 4,5-dioxo-1H-pyrrolo[2,3-f]quinoline-2,7,9-tricarboxylate + H2O2 + H2O (product: the product is pyrroloquinoline quinone (PQQ)) [Deinococcus radiodurans, Deinococcus radiodurans KR1]
Subunits: x * 42000, SDS-PAGE [Deinococcus radiodurans]
Molecular weight: 42000 Da (x * 42000, SDS-PAGE) [Deinococcus radiodurans]
Cloning: expressed in Escherichia coli BL21(DE3)pLysS, complements the mineral phosphate solubilization phenotype [Deinococcus radiodurans]
Names used: PqqC [Deinococcus radiodurans]

Magnusson, O.T.; Toyama, H.; Saeki, M.; Schwarzenbacher, R.; Klinman, J.P. The structure of a biosynthetic intermediate of pyrroloquinoline quinone (PQQ) and elucidation of the final step of PQQ biosynthesis (2004), J. Am. Chem. Soc., 126, 5342-5343.
Organisms: Methylorubrum extorquens, Methylorubrum extorquens ATCC 14718 / DSM 1338 / JCM 2805 / NCIMB 9133 / AM1
Natural substrates and products: 3a-(2-amino-2-carboxyethyl)-4,5-dioxo-4,5,6,7,8,9-hexahydroquinoline-7,9-dicarboxylic acid + O2 -> 4,5-dioxo-1H-pyrrolo[2,3-f]quinoline-2,7,9-tricarboxylate + H2O2 + H2O (synthesis of the pyrroloquinoline quinone (PQQ), that serves as prosthetic group for many bacterial enzymes; product: the product is pyrroloquinoline quinone (PQQ)) [Methylorubrum extorquens, Methylorubrum extorquens ATCC 14718 / DSM 1338 / JCM 2805 / NCIMB 9133 / AM1]
Substrates and products: 3a-(2-amino-2-carboxyethyl)-4,5-dioxo-4,5,6,7,8,9-hexahydroquinoline-7,9-dicarboxylic acid + O2 -> 4,5-dioxo-1H-pyrrolo[2,3-f]quinoline-2,7,9-tricarboxylate + H2O2 + H2O (product: the product is pyrroloquinoline quinone (PQQ)) [Methylorubrum extorquens, Methylorubrum extorquens ATCC 14718 / DSM 1338 / JCM 2805 / NCIMB 9133 / AM1]
Names used: PqqC [Methylorubrum extorquens]

Toyama, H.; Chistoserdova, L.; Lidstrom, M.E. Sequence analysis of pqq genes required for biosynthesis of pyrroloquinoline quinone in Methylobacterium extorquens AM1 and the purification of a biosynthetic intermediate (1997), Microbiology, 143, 595-602.
Organisms: Methylorubrum extorquens, Methylorubrum extorquens ATCC 14718 / DSM 1338 / JCM 2805 / NCIMB 9133 / AM1
Protein: pqqCD (Q49150) (enzyme appears to be a fusion protein of PqqC and PqqD) [Methylorubrum extorquens, Methylorubrum extorquens ATCC 14718 / DSM 1338 / JCM 2805 / NCIMB 9133 / AM1]
Natural substrates and products: 3a-(2-amino-2-carboxyethyl)-4,5-dioxo-4,5,6,7,8,9-hexahydroquinoline-7,9-dicarboxylic acid + O2 -> 4,5-dioxo-1H-pyrrolo[2,3-f]quinoline-2,7,9-tricarboxylate + H2O2 + H2O (synthesis of the pyrroloquinoline quinone (PQQ), that serves as prosthetic group for many bacterial enzymes; product: the product is pyrroloquinoline quinone (PQQ)) [Methylorubrum extorquens, Methylorubrum extorquens ATCC 14718 / DSM 1338 / JCM 2805 / NCIMB 9133 / AM1]
Substrates and products: 3a-(2-amino-2-carboxyethyl)-4,5-dioxo-4,5,6,7,8,9-hexahydroquinoline-7,9-dicarboxylic acid + O2 -> 4,5-dioxo-1H-pyrrolo[2,3-f]quinoline-2,7,9-tricarboxylate + H2O2 + H2O (product: the product is pyrroloquinoline quinone (PQQ)) [Methylorubrum extorquens, Methylorubrum extorquens ATCC 14718 / DSM 1338 / JCM 2805 / NCIMB 9133 / AM1]
Activators (+): NAD(P)H (activating in the presence of EDTA) [Methylorubrum extorquens]
Subunits: x * 41577, calculated from the deduced amino acid sequence [Methylorubrum extorquens]; x * 42000, SDS-PAGE, recombinant protein from Escherichia coli [Methylorubrum extorquens]
Molecular weight: 41577 Da (x * 41577, calculated from the deduced amino acid sequence) [Methylorubrum extorquens]; 42000 Da (x * 42000, SDS-PAGE, recombinant protein from Escherichia coli) [Methylorubrum extorquens]
pH optimum: 8 [Methylorubrum extorquens]
pI: 5.73 (calculated from the deduced amino acid sequence) [Methylorubrum extorquens]
Cloning: expressed in Escherichia coli DH alpha, complementation studies with PqqC deficient Methylobacterium extorquens and Methylobacterium organophilum [Methylorubrum extorquens]
Names used: PqqC [Methylorubrum extorquens]

Magnusson, O.T.; Toyama, H.; Saeki, M.; Rojas, A.; Reed, J.C.; Liddington, R.C.; Klinman, J.P.; Schwarzenbacher, R. Quinone biogenesis: Structure and mechanism of PqqC, the final catalyst in the production of pyrroloquinoline quinone (2004), Proc. Natl. Acad. Sci. USA, 101, 7913-7918.
Organisms: Klebsiella pneumoniae
Protein: pqqC (P27505)
Natural substrates and products: 3a-(2-amino-2-carboxyethyl)-4,5-dioxo-4,5,6,7,8,9-hexahydroquinoline-7,9-dicarboxylic acid + O2 -> 4,5-dioxo-1H-pyrrolo[2,3-f]quinoline-2,7,9-tricarboxylate + H2O2 + H2O (synthesis of the pyrroloquinoline quinone (PQQ), that serves as prosthetic group for many bacterial enzymes; product: the product is pyrroloquinoline quinone (PQQ))
Substrates and products: 3a-(2-amino-2-carboxyethyl)-4,5-dioxo-4,5,6,7,8,9-hexahydroquinoline-7,9-dicarboxylic acid + O2 -> 4,5-dioxo-1H-pyrrolo[2,3-f]quinoline-2,7,9-tricarboxylate + H2O2 + H2O (product: the product is pyrroloquinoline quinone (PQQ))
Subunits: dimer (2 * 28910)
Molecular weight: 28910 Da (2 * 28910)
Crystal structure: sitting drop vapor diffusion method
Cloning: expressed in Escherichia coli
Names used: PqqC

Schwarzenbacher, R.; Stenner-Liewen, F.; Liewen, H.; Reed, J.C.; Liddington, R.C. Crystal structure of PqqC from Klebsiella pneumoniae at 2.1 ANG resolution (2004), Proteins, 56, 401-403.
Organisms: Klebsiella pneumoniae
Protein: pqqC (P27505)
Natural substrates and products: 3a-(2-amino-2-carboxyethyl)-4,5-dioxo-4,5,6,7,8,9-hexahydroquinoline-7,9-dicarboxylic acid + O2 -> 4,5-dioxo-1H-pyrrolo[2,3-f]quinoline-2,7,9-tricarboxylate + H2O2 + H2O (synthesis of the pyrroloquinoline quinone (PQQ), that serves as prosthetic group for many bacterial enzymes; product: the product is pyrroloquinoline quinone (PQQ))
Substrates and products: 3a-(2-amino-2-carboxyethyl)-4,5-dioxo-4,5,6,7,8,9-hexahydroquinoline-7,9-dicarboxylic acid + O2 -> 4,5-dioxo-1H-pyrrolo[2,3-f]quinoline-2,7,9-tricarboxylate + H2O2 + H2O (product: the product is pyrroloquinoline quinone (PQQ))
Subunits: dimer (2 * 28986, calculated from deduced amino acid sequence)
Molecular weight: 28986 Da (2 * 28986, calculated from deduced amino acid sequence)
pI: 5.6 (calculated from deduced amino acid sequence)
Crystal structure: sitting drop vapor diffusion method
Cloning: expressed in Escherichia coli BL21(DE3)
Names used: PqqC

Toyama, H.; Nishibayashi, E.; Saeki, M.; Adachi, O.; Matsushita, K. Factors required for the catalytic reaction of PqqC/D which produces pyrroloquinoline quinone (2007), Biochem. Biophys. Res. Commun., 354, 290-295.
Organisms: Escherichia coli, Klebsiella pneumoniae, Methylorubrum extorquens, Methylorubrum extorquens ATCC 14718 / DSM 1338 / JCM 2805 / NCIMB 9133 / AM1
Reaction and mechanism: 6-(2-amino-2-carboxyethyl)-7,8-dioxo-1,2,3,4,7,8-hexahydroquinoline-2,4-dicarboxylate + 3 O2 = 4,5-dioxo-4,5-dihydro-1H-pyrrolo[2,3-f]quinoline-2,7,9-tricarboxylate + 2 H2O2 + 2 H2O (PqqC/D produces the reduced pyrroloquinoline quinone from the intermediate in vivo) [Escherichia coli]
Natural substrates and products: 6-(2-amino-2-carboxyethyl)-7,8-dioxo-1,2,3,4,5,6,7,8,-octahydroquinoline-2,4-dicarboxylate + O2 -> 4,5-dioxo-3a,4,5,6,7,8,9,9b-octahydro-1H-pyrrolo[2,3-f]quinoline-2,7,9-tricarboxylate + H2O2 + H2O [Escherichia coli, Klebsiella pneumoniae, Methylorubrum extorquens, Methylorubrum extorquens ATCC 14718 / DSM 1338 / JCM 2805 / NCIMB 9133 / AM1]; PqqC/D produces the reduced pyrroloquinoline quinone from the intermediate in vivo [Methylorubrum extorquens, Methylorubrum extorquens ATCC 14718 / DSM 1338 / JCM 2805 / NCIMB 9133 / AM1]
Substrates and products: 3a-(2-amino-2-carboxyethyl)-4,5-dioxo-4,5,6,7,8,9-hexahydroquinoline-7,9-dicarboxylic acid + O2 -> 4,5-dioxo-1H-pyrrolo[2,3-f]quinoline-2,7,9-tricarboxylate + H2O2 + H2O [Escherichia coli, Methylorubrum extorquens, Methylorubrum extorquens ATCC 14718 / DSM 1338 / JCM 2805 / NCIMB 9133 / AM1]; PqqC/D has low affinity to PQQH2 [Escherichia coli, Methylorubrum extorquens, Methylorubrum extorquens ATCC 14718 / DSM 1338 / JCM 2805 / NCIMB 9133 / AM1]
Activators (+): activating factor ActF (consists of a cytosolic fraction, activating factor ActF enhances pyrroloquinoline quinone synthesis in the presence of NAD(P)H) [Escherichia coli, Methylorubrum extorquens]; dithioerythritol [Klebsiella pneumoniae, Methylorubrum extorquens]; dithiothreitol [Klebsiella pneumoniae, Methylorubrum extorquens]; dithiothreitol (0.1 mM enhances pyrroloquinoline quinone production) [Escherichia coli, Methylorubrum extorquens]; NAD(P)H (NAD(P)H enhances pyrroloquinoline quinone production in the presence of activating factor ActF) [Escherichia coli, Methylorubrum extorquens]; TrxAB (the complete TrxAB system enhance the pyrroloquinoline quinone production) [Escherichia coli]
Inhibitors (-): oxidized pyrroloquinoline quinone (in vitro pyrroloquinoline quinone is oxidized by molecular oxygen and then the oxidized pyrroloquinoline quinone is trapped in PqqC/D to show product inhibition) [Escherichia coli, Methylorubrum extorquens]; pyrroloquinoline quinone [Escherichia coli, Klebsiella pneumoniae, Methylorubrum extorquens]
Subunits: homodimer (2 * 29000, SDS-PAGE) [Escherichia coli, Methylorubrum extorquens]
Molecular weight: 29000 Da (2 * 29000, SDS-PAGE) [Escherichia coli, Methylorubrum extorquens]; 58000 Da (SDS-PAGE) [Escherichia coli, Methylorubrum extorquens]; 150000 Da (determined by gel filtration, with DTT) [Methylorubrum extorquens]; 300000 Da (determined by gel filtration, without DTT) [Methylorubrum extorquens]
pH optimum: 8.3 (activity assay) [Escherichia coli, Klebsiella pneumoniae, Methylorubrum extorquens]
Temperature optimum: 25 °C (activity assay) [Escherichia coli, Klebsiella pneumoniae, Methylorubrum extorquens]
Purification: Superdex S-200 gel filtration [Escherichia coli, Methylorubrum extorquens]
Names used: PqqC [Escherichia coli, Klebsiella pneumoniae, Methylorubrum extorquens]; PqqC/D [Escherichia coli, Klebsiella pneumoniae, Methylorubrum extorquens]; pyrroloquinoline-quinone synthase [Escherichia coli, Klebsiella pneumoniae, Methylorubrum extorquens]

Arakawa, K.; Sugino, F.; Kodama, K.; Ishii, T.; Kinashi, H. Cyclization mechanism for the synthesis of macrocyclic antibiotic lankacidin in Streptomyces rochei (2005), Chem. Biol., 12, 249-256.
Organisms: Streptomyces rochei
Natural substrates and products: 6-(2-amino-2-carboxyethyl)-7,8-dioxo-1,2,3,4,5,6,7,8,-octahydroquinoline-2,4-dicarboxylate + O2 -> 4,5-dioxo-3a,4,5,6,7,8,9,9b-octahydro-1H-pyrrolo[2,3-f]quinoline-2,7,9-tricarboxylate + H2O2 + H2O
Names used: pyrroloquinoline-quinone synthase

Magnusson, O.T.; RoseFigura, J.M.; Toyama, H.; Schwarzenbacher, R.; Klinman, J.P. Pyrroloquinoline quinone biogenesis: characterization of PqqC and its H84N and H84A active site variants (2007), Biochemistry, 46, 7174-7186.
Organisms: Klebsiella pneumoniae
Natural substrates and products: catalyzes the final step of PQQ formation, which involves a ring closure and an overall eight-electron oxidation of 3a-(2-amino-2-carboxyethyl)-4,5-dioxo-4,5,6,7,8,9-hexahydroquinoline-7,9-dicarboxylic acid in the absence of a redox-active metal or cofactor
Substrates and products: 3a-(2-amino-2-carboxyethyl)-4,5-dioxo-4,5,6,7,8,9-hexahydroquinoline-7,9-dicarboxylic acid + O2 -> 4,5-dioxo-1H-pyrrolo[2,3-f]quinoline-2,7,9-tricarboxylate + H2O2 + H2O
Variants: H84A (active site mutant with reduced activity); H84N (active site mutant with reduced activity)
Molecular weight: 28000 Da (SDS-PAGE)
Cloning: expressed in Escherichia coli BL21(DE3) cells
Purification: Q-Sepharose column chromatography and Ultrogel AcA54 gel filtration
Names used: PqqC

Puehringer, S.; Metlitzky, M.; Schwarzenbacher, R. The pyrroloquinoline quinone biosynthesis pathway revisited: a structural approach (2008), BMC Biochem., 9, 8-8.
Organisms: Escherichia coli, Pseudomonas aeruginosa, Klebsiella pneumoniae
Protein: pqqC (P27505) [Klebsiella pneumoniae]
Reaction and mechanism: 6-(2-amino-2-carboxyethyl)-7,8-dioxo-1,2,3,4,7,8-hexahydroquinoline-2,4-dicarboxylate + 3 O2 = 4,5-dioxo-4,5-dihydro-1H-pyrrolo[2,3-f]quinoline-2,7,9-tricarboxylate + 2 H2O2 + 2 H2O (PqqC is part of a complex of six enzymes that act together in pyrroloquinoline-quinone synthesis: PqqA serves as a complex precursor for for pyrroloquinoline-quinone synthesis, PqqB is not directly required for pyrroloquinoline-quinone biosynthesis, but a carrier and responsible for its transport across the plasma-membrane into the periplasm, PqqC does not contain a redox-active metal or other cofactor and is responsible for the last cyclization and oxidation steps in pyrroloquinoline-quinone synthesis, PqqD has three possible functions: first, it could play a role in the release of pyrroloquinoline-quinone from PqqC, second it could be involved in binding of PqqB to PqqC, third it could function as the dioxygenase in the pathway, PqqE is a family member of radical S-adenosylmethionine enzymes and catalyzes a radical driven C-C bond formation required to link the glutamate and tyrosine moieties at atoms C9 and C9a of pyrroloquinoline-quinone, PqqF recognizes and cleaves all four peptide bonds in PqqA) [Klebsiella pneumoniae]; 6-(2-amino-2-carboxyethyl)-7,8-dioxo-1,2,3,4,7,8-hexahydroquinoline-2,4-dicarboxylate + 3 O2 = 4,5-dioxo-4,5-dihydro-1H-pyrrolo[2,3-f]quinoline-2,7,9-tricarboxylate + 2 H2O2 + 2 H2O (PqqC is part of a complex of six enzymes that act together in pyrroloquinoline-quinone synthesis: PqqA serves as a complex precursor for for pyrroloquinoline-quinone synthesis, PqqB is not directly required for pyrroloquinoline-quinone biosynthesis, but a carrier and responsible for its transport across the plasma-membrane into the periplasm, PqqC does not contain a redox-active metal or other cofactor and is responsible for the the last cyclization and oxidation steps in pyrroloquinoline-quinone synthesis, PqqD has three possible functions: first, it could play a role in the release of pyrroloquinoline-quinone from PqqC, second it could be involved in binding of PqqB to PqqC, third it could function as the dioxygenase in the pathway, PqqE is a family member of radical S-adenosylmethionine enzymes and catalyzes a radical driven C-C bond formation required to link the glutamate and tyrosine moieties at atoms C9 and C9a of pyrroloquinoline-quinone, PqqF recognizes and cleaves all four peptide bonds in PqqA) [Pseudomonas aeruginosa]; 6-(2-amino-2-carboxyethyl)-7,8-dioxo-1,2,3,4,7,8-hexahydroquinoline-2,4-dicarboxylate + 3 O2 = 4,5-dioxo-4,5-dihydro-1H-pyrrolo[2,3-f]quinoline-2,7,9-tricarboxylate + 2 H2O2 + 2 H2O (PqqC is part of a complex of six enzymes that act together in pyrroloquinoline-quinone synthesis: PqqA serves as a complex precursor for for pyrroloquinoline-quinone synthesis, PqqB is not directly required for pyrroloquinoline-quinone biosynthesis, but a carrier and responsible for its transport across the plasma-membrane into the periplasm, PqqC does not contain a redox-active metal or other cofactorand is responsible for the the last cyclization and oxidation steps in pyrroloquinoline-quinone synthesis, PqqD has three possible functions: first, it could play a role in the release of pyrroloquinoline-quinone from PqqC, second it could be involved in binding of PqqB to PqqC, third it could function as the dioxygenase in the pathway, PqqE is a family member of radical S-adenosylmethionine enzymes and catalyzes a radical driven C-C bond formation required to link the glutamate and tyrosine moieties at atoms C9 and C9a of pyrroloquinoline-quinone, PqqF recognizes and cleaves all four peptide bonds in PqqA) [Escherichia coli]
Substrates and products: 3a-(2-amino-2-carboxyethyl)-4,5-dioxo-4,5,6,7,8,9-hexahydroquinoline-7,9-dicarboxylic acid + O2 -> 4,5-dioxo-1H-pyrrolo[2,3-f]quinoline-2,7,9-tricarboxylate + H2O2 + H2O [Escherichia coli, Pseudomonas aeruginosa, Klebsiella pneumoniae]
Subunits: homodimer (2 * 29000, PqqC, SDS-PAGE) [Escherichia coli, Pseudomonas aeruginosa, Klebsiella pneumoniae]
Molecular weight: 29000 Da (2 * 29000, PqqC, SDS-PAGE) [Escherichia coli, Pseudomonas aeruginosa, Klebsiella pneumoniae]; 58000 Da (PqqC, SDS-PAGE) [Escherichia coli, Pseudomonas aeruginosa, Klebsiella pneumoniae]
pI: 5.9 (PqqC, theoretical value) [Escherichia coli, Pseudomonas aeruginosa, Klebsiella pneumoniae]
Names used: PqqC [Escherichia coli, Pseudomonas aeruginosa, Klebsiella pneumoniae]

Meyer, J.B.; Frapolli, M.; Keel, C.; Maurhofer, M. Pyrroloquinoline quinone biosynthesis gene pqqC, a novel molecular marker for studying the phylogeny and diversity of phosphate-solubilizing pseudomonads (2011), Appl. Environ. Microbiol., 77, 7345-7354.
Organisms: Pseudomonas sp.
Protein: gene pqqC
Natural substrates and products: 6-(2-amino-2-carboxyethyl)-7,8-dioxo-1,2,3,4,7,8-hexahydroquinoline-2,4-dicarboxylate + 3 O2 -> 4,5-dioxo-1H-pyrrolo[2,3-f]quinoline-2,7,9-tricarboxylate + 2 H2O2 + 2 H2O
Function: evolution (the gene pqqC is a suitable molecular marker that can be used complementary to housekeeping genes for studying the diversity and evolution of plant-beneficial pseudomonads, phylogenetic tree, overview. Phylogenetic distribution of cultivated and noncultivated pseudomonads from wheat roots based on pqqC); metabolism (the enzyme catalyzes the final step of the pyrroloquinoline quinone biosynthesis, namely, cyclization and oxidation of the intermediate 3a-(2-amino-2-carboxy-ethyl)-4,5-dioxo-4,5,6,7,8,9-hexahydroquinoline-7,9-dicarboxylic acid to pyrroloquinoline quinone)
Cloning: gene pqqC, from a Pseudomonas strain collection and from a natural wheat rhizosphere population, DNA and amino acid sequence determination and analysis, phylogenetic analysis
Application: analysis (the gene pqqC is a suitable molecular marker that can be used complementary to housekeeping genes for studying the diversity and evolution of plant-beneficial pseudomonads)
Names used: PqqC; pyrroloquinoline quinone synthase C

Puehringer, S.; RoseFigura, J.; Metlitzky, M.; Toyama, H.; Klinman, J.P.; Schwarzenbacher, R. Structural studies of mutant forms of the PQQ-forming enzyme PqqC in the presence of product and substrate (2010), Proteins, 78, 2554-2562.
Organisms: Klebsiella pneumoniae, Klebsiella pneumoniae MGH 78578
Protein: pqqC (A6T9H1) (subsp. pneumoniae) [Klebsiella pneumoniae, Klebsiella pneumoniae MGH 78578]
Reaction and mechanism: 6-(2-amino-2-carboxyethyl)-7,8-dioxo-1,2,3,4,7,8-hexahydroquinoline-2,4-dicarboxylate + 3 O2 = 4,5-dioxo-4,5-dihydro-1H-pyrrolo[2,3-f]quinoline-2,7,9-tricarboxylate + 2 H2O2 + 2 H2O (reaction mechanism consisting of a series of base catalyzed proton abstractions followed by quinoid/quinol tautomerizations and oxidations, overview) [Klebsiella pneumoniae]
Natural substrates and products: 6-(2-amino-2-carboxyethyl)-7,8-dioxo-1,2,3,4,7,8-hexahydroquinoline-2,4-dicarboxylate + 3 O2 -> 4,5-dioxo-1H-pyrrolo[2,3-f]quinoline-2,7,9-tricarboxylate + 2 H2O2 + 2 H2O [Klebsiella pneumoniae, Klebsiella pneumoniae MGH 78578]
Metals and ions: PqqC is a metal free oxidase [Klebsiella pneumoniae]
Function: metabolism (PqqC catalyzes the last step of pyrroloquinoline quinone biogenesis which involves a ring closure and an eight-electron oxidation of the substrate 3a-(2-amino-2-carboxyethyl)-4,5-dioxo-4,5,6,7,8,9-hexahydroquinoline-7,9-dicarboxylic acid) [Klebsiella pneumoniae]; the enzyme has 14 conserved active site residues, which are in close contact with bound substrate pyrroloquinoline quinone. It exhibits a stepwise process in which substrate binding leads to the generation of the closed protein conformation, with the latter playing a critical role in O2 binding and catalysis [Klebsiella pneumoniae]; physiological function (pyrroloquinoline quinone, i.e. 4,5-dihydro-4,5-dioxo-1Hpyrrolo[2,3-f]quinoline-2,7,9-tricarboxylic acid, PQQ, synthesized by the enzyme, is a bacterial cofactor in numerous alcohol dehydrogenases including methanol dehydrogenase and glucose dehydrogenase) [Klebsiella pneumoniae]
Variants: H154S (site-directed mutagenesis, active site mutant, even with substrate PQQ bound, the enzyme is still in the open conformation with helices alpha5b and alpha6 unfolded and the active site solvent accessible, no product formation) [Klebsiella pneumoniae]; R179S/Y175S (site-directed mutagenesis, active site mutant, the mutant shows an open conformation with a reaction intermediate trapped in the active site, the intermediate is tricyclic but nonplanar, implying that it has not undergone oxidatio, R179S/Y175S shows acceptable substrate complex crystals) [Klebsiella pneumoniae]; Y175F (site-directed mutagenesis, active site mutant, the mutant shows a closed conformation indicating that Y175 is not required for the conformational change, no product formation) [Klebsiella pneumoniae]
Subunits: x * 28910 [Klebsiella pneumoniae]; the enzyme folds into a compact seven-helix bundle, which provide the scaffold for an active site cavity [Klebsiella pneumoniae]
Molecular weight: 28910 Da (x * 28910) [Klebsiella pneumoniae]
Crystal structure: purified recombinant enzyme mutants H154S/PQQ Y175F/PQQ Y175S/R179S in complex with intermediate 3a-(2-amino-2-carboxyethyl)-4,5-dioxo-4,5,6,7,8,9-hexahydroquinoline-7,9-dicarboxylic acid, sitting drop-vapor diffusion method, optimized conditions for each mutant: 0.1 M HEPES, pH 7.0, 0.5% w/v PEG 8000 for mutant H154S/PQQ complex, 0.2 M ammonium sulfate, 0.1 M Bis-Tris, pH 6.5, 25% w/v PEGl 3350 for mutant Y175F/PQQ complex, and 0.2 M sodium chloride, 0.1 M Tris, pH 8.5, 25% w/v PEG 3350 for mutant R179S/Y175S/intermediate complex, all at 20°C, X-ray diffraction structure determination and analysis at 1.3-2.35 A resolution [Klebsiella pneumoniae]
Cloning: gene pqqC, expression of wild-type and mutant enzymes as His-tagged enzyme in Escherichia coli strain BL21(DE3) [Klebsiella pneumoniae]
Purification: recombinant His-tagged wild-type and mutant enzyme from Escherichia coli strain BL21(DE3) by nickel affinity chromatography and gel filtration [Klebsiella pneumoniae]
Names used: PqqC [Klebsiella pneumoniae]; pyrroloquinoline quinone synthase C [Klebsiella pneumoniae]

Wang, P.; Xia, Y.; Li, J.; Kang, Z.; Zhou, J.; Chen, J. Overexpression of pyrroloquinoline quinone biosynthetic genes affects L-sorbose production in Gluconobacter oxydans WSH-003 (2016), Biochem. Eng. J., 112, 70-77 .
Organisms: Gluconobacter oxydans, Gluconobacter oxydans WSH-003
Protein: pqqC (Q9L3B2) [Gluconobacter oxydans, Gluconobacter oxydans WSH-003]
Natural substrates and products: 6-(2-amino-2-carboxyethyl)-7,8-dioxo-1,2,3,4,7,8-hexahydroquinoline-2,4-dicarboxylate + 3 O2 -> 4,5-dioxo-1H-pyrrolo[2,3-f]quinoline-2,7,9-tricarboxylate + 2 H2O2 + 2 H2O [Gluconobacter oxydans, Gluconobacter oxydans WSH-003]
Function: physiological function (the enzyme is involved in biosynthesis of pyrroloquinoline quinone, PQQ, a cofactor of various membrane-bound dehydrogenases. The amount of endogenous PQQ is generally regarded as a bottleneck to achieving higher catalytic efficiency of PQQ-dependent dehydrogenases. PQQ biosynthesis can be enhanced by overexpressing some of the individual genes in the gene cluster in Gluconobacter oxydans and the PQQ levels are positively correlated with the efficiency of conversion of D-sorbitol to L-sorbose, overexpression of PQQ-related genes activates L-sorbose production and D-sorbitol dehydrogenase activity) [Gluconobacter oxydans]
Cloning: gene pqqC, enzymes that biosynthesize PQQ are encoded by the pqqABCDE gene cluster and the tldD gene. The tufB promoter is ligated withpqqA, pqqB, pqqC, pqqD, pqqE and tldD, and the pqqA promoter is ligated with pqqB, pqqC, pqqD and pqqE, respectively, through fusionPCR, subcloning in Escherichia coli. Overexpression Gluconobacter oxydans strain WSH-003 of pqqA, pqqB, pqqC, pqqD and pqqE with the pqqA promoter enhances the extracellular PQQ concentration by 38.5%, 68.4%, 19.9%, 30.3% and 8.2%, respectively, whereas production is enhanced by 59.4%, 85.7%, 30.9%, 42.2%, and 19.3%, respectively, using the tufB promoter. Metabolic effects, overview [Gluconobacter oxydans]
Application: biotechnology (cofactor engineering of PQQ in Gluconobacter oxydans is beneficial for enhancing the production of quinoprotein-related products) [Gluconobacter oxydans]; synthesis (cofactor engineering of PQQ in Gluconobacter oxydans is beneficial for enhancing the production of quinoprotein-related products) [Gluconobacter oxydans]
Names used: PqqC [Gluconobacter oxydans]

Pietra, F. On dioxygen permeation through a dehydrogenase-pyrroloquinoline quinone complex. A molecular-dynamics investigation (2014), Chem. Biodivers., 11, 209-216 .
Organisms: Klebsiella pneumoniae
Protein: pqqC (P27505)
Natural substrates and products: 6-(2-amino-2-carboxyethyl)-7,8-dioxo-1,2,3,4,7,8-hexahydroquinoline-2,4-dicarboxylate + 3 O2 -> 4,5-dioxo-1H-pyrrolo[2,3-f]quinoline-2,7,9-tricarboxylate + 2 H2O2 + 2 H2O
Function: an all atom model of the quinoprotein dehydrogenase PqqC in complex with 4,5-dihydro-4,5-dioxo-1H-pyrrolo[2,3-f]quinoline-2,7,9-tricarboxylic acid (PQQ) and O2, solvated with TIP3 water in periodic boxes, is subjected to random-acceleration molecular dynamics (RAMD) showing that O2 leaves the active binding pocket, in front of PQQ, to get to the solvent, as easily as with a variety of other O2-activating enzymes, O2 carriers, and gas-sensing proteins. The shortest pathway, orthogonal to the center of the mean plane of PQQ, is largely preferred by O2 over pathways slightly deviating from this line. These observations challenge the interpretation of an impermeable active binding pocket of PqqC-PQQ, as drawn from both X-ray diffraction data of the crystal at low temperature and physiological experimentation. Key residues for the minor O2 gates are 1. Q155, L158, R177, and R17, 2. E188, and L191, and 3. D83 and Q182, or the main O2 egress involving residues P151, L180, and A183, modeling, overview
Names used: PqqC; quinoprotein dehydrogenase

Xu, J.; Deng, P.; Showmaker, K.C.; Wang, H.; Baird, S.M.; Lu, S.E. The pqqC gene is essential for antifungal activity of Pseudomonas kilonensis JX22 against Fusarium oxysporum f. sp. lycopersici (2014), FEMS Microbiol. Lett., 353, 98-105 .
Organisms: Pseudomonas kilonensis, Pseudomonas kilonensis JX22
Protein: pqqC (W5XLY8) (isolated in the Mississippi Delta from a soybean charcoal rot disease patch) [Pseudomonas kilonensis, Pseudomonas kilonensis JX22]
Function: evolution (phylogenetic analysis of the pqqC gene of species of the genus Pseudomonas reveals that strain JX22 differs significantly from other species with sequenced pqqC genes) [Pseudomonas kilonensis]; malfunction (pqqC gene disruption mutant JX22MT1 by the EZ-Tn5 transposon mutation, the mutant shows no antifungal activity against Fusarium oxysporum f. sp. lycopersici in contrast to the wild-type strain JX22. Antifungal activity at wild-type level is restored by introduction of the functional wild-type pqqC gene) [Pseudomonas kilonensis]; physiological function (enzyme Pqq C, encded by gene pqqC, is essential for antifungal activity of Pseudomonas kilonensis JX22 against Fusarium oxysporum f. sp. lycopersici. Strain JX22 shows broad range of antifungal and antibacterial activities to plant pathogens, e.g. it significantly inhibits mycelial growth of Fusarium oxysporum f. sp. lycopersici strain ATCC 9848) [Pseudomonas kilonensis]
Variants: construction of a pqqC gene disruption mutant JX22MT1 by the EZ-Tn5 transposon mutation, the mutant shows no antifungal activity against Fusarium oxysporum f. sp. lycopersici in contrast to the wild-type strain JX22. Antifungal activity at wild-type level is restored by introduction of the functional wild-type pqqC gene [Pseudomonas kilonensis]
Cloning: gene pqqC, genetic organization of the pqqC gene region on the chromosome of Pseudomonas kilonensis JX22, sequence comparisons and phylogenetic analysis [Pseudomonas kilonensis]
Names used: PqqC [Pseudomonas kilonensis]; pyrroloquinoline/quinone synthesis protein C [Pseudomonas kilonensis]